Left side:
- alpha-D-glucosaminyl-[heparan sulfate](n): POLYMER:9830; formula C6H14NO5(C12H15NO19S3)n, charge (1)(-4)n; polymer of CHEBI:58388
- 3'-phosphoadenylyl sulfate [3'-phosphonato-5'-adenylyl sulfate(4−)]: CHEBI:58339; formula C10H11N5O13P2S, charge -4; SMILES Nc1ncnc2c1ncn2[C@@H]1O[C@H](COP(=O)([O-])OS(=O)(=O)[O-])[C@@H](OP(=O)([O-])[O-])[C@H]1O
Right side:
- 6-sulfo-alpha-D-glucosaminyl-[heparan sulfate](n): POLYMER:14621; formula C6H13NO8S(C12H15NO19S3)n, charge (0)(-4)n; polymer of CHEBI:140604
- adenosine 3',5'-bisphosphate [adenosine 3',5'-bismonophosphate(4−)]: CHEBI:58343; formula C10H11N5O10P2, charge -4; SMILES Nc1ncnc2c1ncn2[C@@H]1O[C@H](COP(=O)([O-])[O-])[C@@H](OP(=O)([O-])[O-])[C@H]1O
- H(+) [hydron]: CHEBI:15378; formula H, charge 1; SMILES [H+]
Status: approved, chemically balanced.

Enzymes curated in Swiss-Prot (13 proteins, 5 organisms):
- Cricetulus griseus (Chinese hamster) (Cricetulus barabensis griseus): HS6ST1, Heparan-sulfate 6-O-sulfotransferase 1 (Q91ZB4; physiological direction left-to-right; experimental; PMID:11551899, PMID:7876170)
- Danio rerio (Zebrafish) (Brachydanio rerio): hs6st1b, Heparan-sulfate 6-O-sulfotransferase 1-B (A0MGZ5; physiological direction left-to-right; by similarity); hs6st3b, Heparan-sulfate 6-O-sulfotransferase 3-B (A0MGZ7; physiological direction left-to-right; experimental; PMID:28103688); hs6st1a, Heparan-sulfate 6-O-sulfotransferase 1-A (Q56UJ5; physiological direction left-to-right; experimental; PMID:16009360); hs6st2, Heparan-sulfate 6-O-sulfotransferase 2 (Q800H9; physiological direction left-to-right; experimental; PMID:12782624, PMID:16009360)
- Homo sapiens (Human): HS6ST1, Heparan-sulfate 6-O-sulfotransferase 1 (O60243; physiological direction left-to-right; experimental; PMID:21700882, PMID:9535912); HS6ST3, Heparan-sulfate 6-O-sulfotransferase 3 (Q8IZP7; physiological direction left-to-right); HS6ST2, Heparan-sulfate 6-O-sulfotransferase 2 (Q96MM7; physiological direction left-to-right; experimental; PMID:12492399, PMID:30471091)
- Mus musculus (Mouse): Hs6st2, Heparan-sulfate 6-O-sulfotransferase 2 (Q80UW0; physiological direction left-to-right; experimental; PMID:10644753); Hs6st3, Heparan-sulfate 6-O-sulfotransferase 3 (Q9QYK4; physiological direction left-to-right; experimental; PMID:10644753); Hs6st1, Heparan-sulfate 6-O-sulfotransferase 1 (Q9QYK5; physiological direction left-to-right; experimental; PMID:10644753)
- Gallus gallus (Chicken): HS6ST1, Heparan-sulfate 6-O-sulfotransferase 1 (Q76KB2; physiological direction left-to-right; by similarity); HS6ST2, Heparan-sulfate 6-O-sulfotransferase 2 (Q76LW2; physiological direction left-to-right; by similarity)

Literature: PMID:10644753, PMID:28103688, PMID:7876170

These participants make up RHEA:56604: alpha-D-glucosaminyl-[heparan sulfate](n) + 3'-phosphoadenylyl sulfate = 6-sulfo-alpha-D-glucosaminyl-[heparan sulfate](n) + adenosine 3',5'-bisphosphate + H(+)
Gene Ontology function: GO:0017095 heparan sulfate 6-sulfotransferase activity
